Organism: Arabidopsis thaliana
Source: PlantRegMap

Targets (2):
- CCR1 (AT1G15950), cinnamoyl coa reductase 1: FunTFBS, literature, motif, motif_CE, motif_DGF (seed coat)
- HCT (AT5G48930), hydroxycinnamoyl-CoA shikimate/quinate hydroxycinnamoyl transferase: FunTFBS, literature, motif, motif_CE, motif_DGF (seedling)

Regulon: MYB58 regulon
Regulator gene: AT1G16490, myb domain protein 58
